MNXR202964: reaction in the MetaNetX namespace

Reaction: cholate (MNXM1371683) + an L-alpha-amino acid (MNXM381) = an N-choloyl-L-alpha-amino acid (MNXM1561354) + H2O (WATER)
Not balanced or not checked.
Compounds:
- cholate (MNXM1371683; chebi:29747), C24H39O5, charge -1, SMILES C[C@H](CCC(=O)[O-])[C@H]1CC[C@H]2[C@@H]3[C@H](O)C[C@@H]4C[C@H](O)CC[C@]4(C)[C@H]3C[C@H](O)[C@]12C
- an L-alpha-amino acid (MNXM381; chebi:59869), C2H4NO2*, charge 0, SMILES [*][C@H]([NH3+])C(=O)[O-]
- an N-choloyl-L-alpha-amino acid (MNXM1561354; chebi:229709), C26H41NO6*, charge -1, SMILES [*][C@H](NC(=O)CC[C@@H](C)[C@H]1CC[C@H]2[C@@H]3[C@H](O)C[C@@H]4C[C@H](O)CC[C@]4(C)[C@H]3C[C@H](O)[C@]12C)C(=O)[O-]
- H2O (WATER; mnx:WATER), H2O, charge 0, SMILES [H]O[H]

The same reaction in each source database:
- Rhea 79087: an L-alpha-amino acid + cholate = an N-choloyl-L-alpha-amino acid + H2O
